Organism: Homo sapiens
Source: UniProt tissue, tissue

Members (3):
- CACNA2D4, DEFA5, DEFA6

Category: Paneth cells of the small intestine